SHE10 (SGD:S000003197)
GO-CAM causal activity model. Organism: Saccharomyces cerevisiae S288C.

Annotated activities:
- SHE10 acts in ascospore wall assembly [PMID 23966878]
- SHE10 has no recorded molecular function [GO_REF:0000015]
Other statements:
- SHE10 (located in endoplasmic reticulum) [PMID 26928762]